# Pentamidine
KEGG drug group DG01902

## Members
  D08333  Pentamidine (INN)
  D00834  Pentamidine isethionate (USP); Pentamidine isetionate (JAN)  <JP/US>

## Comment
  ATC code: P01CX01
